1-Oleoylglycerophosphocholine (cpd02434) in ModelSEED biochemistry

formula C26H52NO7P, charge 0, mass 521.0; SMILES CCCCCCCC/C=C\CCCCCCCC(=O)OC[C@@H](O)COP(=O)([O-])OCC[N+](C)(C)C; InChIKey YAMUFBLWGFFICM-PTGWMXDISA-N

Synonyms: (2R)-2-hydroxy-3-[(9Z)-octadec-9-enoyloxy]propyl 2-(trimethylammonio)ethyl phosphate; 1-(9Z-octadecenoyl)-sn-glycero-3-phosphocholine; 1-18:1-2-lysophosphatidylcholine; 1-18:1-lysoPC; 1-18:1-lysophosphatidylcholine; 1-O-oleoyl-sn-glycero-3-phosphocholine; 1-Oleoyl-sn-glycero-3-phosphocholine; 1-Oleoyl-sn-glycero-3-phosphorylcholine

KEGG C03916; MetaCyc CPD-8346; ChEBI 28610

Formed in:
- H2O [inside] + ATP [inside] + 1-Oleoylglycerophosphocholine [inside] => ADP [inside] + Phosphate [inside] + H+ [inside] + 1-Oleoylglycerophosphocholine [outside] (rxn18283, EC 3.6.3.1)
- 1,2-(9Z-octadecenoyl)-sn-glycero-3-phosphocholine + N-(acetyl)-sphing-4-enine <=> 1-Oleoylglycerophosphocholine + 1-(9Z-octadecenoyl)-N-(acetyl)-sphing-4-enine (rxn50858)
- N-(acetyl)-sphing-4-enine + 1-(9Z-octadecenoyl)-2-hexadecanoyl-sn-glycero-3-phosphocholine <=> 1-Oleoylglycerophosphocholine + 1-hexadecanoyl-N-(acetyl)-sphing-4-enine (rxn50871)
- N-(acetyl)-sphing-4-enine + 1-(9Z)-octadecenoyl-2-octadecanoyl-sn-glycero-3-phosphocholine <=> 1-Oleoylglycerophosphocholine + 1-octadecanoyl-N-(acetyl)-sphing-4-enine (rxn50881)
- H2O + 1-(9Z-octadecenoyl)-2-hexadecanoyl-sn-glycero-3-phosphocholine => H+ + Palmitate + 1-Oleoylglycerophosphocholine (rxn50892)
- H2O + 1,2-(9Z-octadecenoyl)-sn-glycero-3-phosphocholine => H+ + Oleate + 1-Oleoylglycerophosphocholine (rxn51279)
- 1-Palmitoylglycerophosphocholine + 1,2-(9Z-octadecenoyl)-sn-glycero-3-phosphocholine <=> 1-Oleoylglycerophosphocholine + 1-Hexadecanoyl-2-(9Z-octadecenoyl)-sn-glycero-3-phosphocholine (rxn51801)
- Na+ [inside] + 1-Oleoylglycerophosphocholine [inside] <=> Na+ [outside] + 1-Oleoylglycerophosphocholine [outside] (rxn51810)
- 1,2-(9Z-octadecenoyl)-sn-glycero-3-phosphocholine + 1,2-diolein <=> 1-Oleoylglycerophosphocholine + Glycerol trioleate (rxn51877)
- 1-Oleylglycerol + 1,2-(9Z-octadecenoyl)-sn-glycero-3-phosphocholine <=> 1-Oleoylglycerophosphocholine + di-(9Z)-octadecenoylglycerol (rxn51878)
- 1,2-(9Z-octadecenoyl)-sn-glycero-3-phosphocholine + 2-mono-C18:1 <=> 1-Oleoylglycerophosphocholine + 1,2-di-(9Z-octadecenoyl)-glycerol (rxn51879)
- 1,2-diheptadecanoyl-sn-glycero-3-phosphoethanolamine + 1-(9Z-octadecenoyl)-2-hexadecanoyl-sn-glycero-3-phosphocholine <=> H+ + 1-Oleoylglycerophosphocholine + 1,2-diheptadecanoyl-sn-glycero-3-phospho-N-hexadecanoyl-ethanolamine (rxn53519)
- H2O + a 1-(9Z-octadecenoyl)-2-acyl-sn-glycero-3-phosphocholine <=> Carboxylic acid + 1-Oleoylglycerophosphocholine (rxn55180)
- 1,2-(9Z-octadecenoyl)-sn-glycero-3-phosphocholine + 1'-[1,2-di-(9Z,12Z-octadecadienoyl)-sn-glycero-3-phospho]-3'-[1-(9Z,12Z-octadecadienoyl)-sn-glycero-3-phospho]-glycerol <=> 1-Oleoylglycerophosphocholine + 1'-[1,2-di-(9Z,12Z-octadecadienoyl)-sn-glycero-3-phospho]-3'-[1-(9Z,12Z-octadecadienoyl)-2-(9Z-octadecenoyl)-sn-glycero-3-phospho]-glycerol (rxn56408)
Consumed in:
- Palmitoyl-CoA + 1-Oleoylglycerophosphocholine <=> CoA + 1-(9Z-octadecenoyl)-2-hexadecanoyl-sn-glycero-3-phosphocholine (rxn50642)
- Oleoyl-CoA + 1-Oleoylglycerophosphocholine <=> CoA + 1,2-(9Z-octadecenoyl)-sn-glycero-3-phosphocholine (rxn50643)
- Linoleoyl-CoA + 1-Oleoylglycerophosphocholine <=> CoA + 1-(9Z-octadecenoyl)-2-(9Z,12Z-octadecadienoyl)-sn-glycero-3-phosphocholine (rxn50644)
- Arachidonyl-CoA + 1-Oleoylglycerophosphocholine <=> CoA + 1-(9Z)-octadecenoyl-2-(5Z,8Z,11Z,14Z)-icosatetraenoyl-sn-glycero-3-phosphocholine (rxn50645)
- H2O + 1-Oleoylglycerophosphocholine => H+ + Choline + 1-Acyl-sn-glycerol 3-phosphate (rxn50903)
- H2O + 1-Oleoylglycerophosphocholine => H+ + Glycerophosphocholine + Oleate (rxn51252)
- H2O + 1-Oleoylglycerophosphocholine => H+ + Phosphocholine + 1-Oleylglycerol (rxn51315)
- O2 + 1-Oleoylglycerophosphocholine + reduced [NADPH--hemoprotein reductase] <=> H2O + H+ + 1-[(9R,10S)-epoxy-octadecanoyl]-sn-glycero-3-phosphocholine + oxidized [NADPH--hemoprotein reductase] (rxn52936)
- O2 + 1-Oleoylglycerophosphocholine + reduced [NADPH--hemoprotein reductase] <=> H2O + H+ + 1-[(9S,10R)-epoxy-octadecanoyl]-sn-glycero-3-phosphocholine + oxidized [NADPH--hemoprotein reductase] (rxn52937)
- O2 + 1-Oleoylglycerophosphocholine + reduced [NADPH--hemoprotein reductase] <=> H2O + H+ + 1-[8-hydroxy-(9Z)-octadecenoyl]-sn-glycero-3-phosphocholine + oxidized [NADPH--hemoprotein reductase] (rxn52938)
- O2 + 1-Oleoylglycerophosphocholine + reduced [NADPH--hemoprotein reductase] <=> H2O + H+ + 1-[11-hydroxy-(9Z)-octadecenoyl]-sn-glycero-3-phosphocholine + oxidized [NADPH--hemoprotein reductase] (rxn52939)
- 1-Oleoylglycerophosphocholine + alpha-Linolenoyl-CoA <=> CoA + 1-(9Z-octadecenoyl)-2-(9Z,12Z,15Z-octadecatrienoyl)-sn-glycero-3-phosphocholine (rxn54090)
- 1-Oleoylglycerophosphocholine + 1,2-(9Z,12Z-octadecadienoyl)-sn-glycero-3-phosphocholine <=> 1-Linoleoylglycerophosphocholine + 1-(9Z-octadecenoyl)-2-(9Z,12Z-octadecadienoyl)-sn-glycero-3-phosphocholine (rxn56314)
- 1-Oleoylglycerophosphocholine + 1',3'-bis[1,2-di-(9Z-octadecenoyl)-sn-glycero-3-phospho]-glycerol <=> 1,2-(9Z-octadecenoyl)-sn-glycero-3-phosphocholine + 1'-[1,2-di-(9Z-octadecenoyl)-sn-glycero-3-phospho]-3'-[1-(9Z-octadecenoyl)-sn-glycero-3-phospho]-glycerol (rxn56390)